Effects of nicotinamide adenine dinucleotide in cardiovascular diseases: Molecular mechanisms, roles and therapeutic potential
The effects of nicotinamide adenine dinucleotide in cardiovascular diseases: Molecular mechanisms, roles and therapeutic potential. Xiaokai Zhang, et al. Genes Dis. 2022 Jul;9(4):959-972. PMC9170600, F1

Nicotinamide adenine dinucleotide (NAD+) biosynthetic pathways in mammals. There are two major pathways of NAD+synthesis: the de novo pathway from tryptophan and the salvage pathway from NA, NAM and NR with different catalysing enzymes. NAD+ can also be converted to NAM by three major NAD+-consuming enzymes, SIRTs, PARPs and cADPRs. cADPRs, cyclic ADP- ribose synthases; NA, nicotinic acid; NAD+, nicotinamide adenine dinucleotide; NAM, nicotinamide; NAMN, nicotinic acid mononucleotide; NAMPT, nicotinamide phosphoribosyltransferase; NAPRT, nicotinic acid phosphoribosyltransferase; NMN, nicotinamide mononucleotide; NMNAT, nicotinamide mononucleotide adenylyltransferase; NR, nicotinamide riboside; NRK, nicotinamide ribose kinase; PARPs, poly-ADP-ribose polymerases; QAPRT, quinolinate phosphoribosyltransferase; SIRTs, sirtuin.

Text mining of the figure suggests these Homo sapiens genes: NAMPT, NRK, NAPRT
